Target: MCFD2
Organism: Homo sapiens
Identifier: Q8NI22
Protein name: Multiple coagulation factor deficiency protein 2

Regulation collected from pathway and interaction resources:
- LMAN1 (Protein ERGIC-53) acts on MCFD2 [BioGRID, CellTalkDB, DIP, HINT, HPRD, IntAct, Lit-BM-17, SPIKE; PMID 12717434, 20138881, 20142513, 16304051, 17971482, 19787799, 24498414, 32356523, 33961781, 35271311, 38493152]
- AR (Androgen receptor) regulates transcription of MCFD2 [HTRIdb; PMID 20610535]

Intercellular roles and location: extracellular, intracellular, receptor